Organism: Bordetella parapertussis (strain 12822 / ATCC BAA-587 / NCTC 13253)

Sub-pathway: L-valine from pyruvate
Step 2 of 4: Ketol-acid reductoisomerase (NADP(+)), gene ilvC (BPP3435), UniProt Q7W566, EC 1.1.1.86
  (2R)-2,3-dihydroxy-3-methylbutanoate + NADP(+) = (2S)-2-acetolactate + NADPH + H(+) [RHEA:22068]
  (2R,3R)-2,3-dihydroxy-3-methylpentanoate + NADP(+) = (S)-2-ethyl-2-hydroxy-3-oxobutanoate + NADPH + H(+) [RHEA:13493]
  Cofactors: Mg(2+)
  Function: Involved in the biosynthesis of branched-chain amino acids (BCAA). Catalyzes an alkyl-migration followed by a ketol-acid reduction of (S)-2-acetolactate (S2AL) to yield (R)-2,3-dihydroxy-isovalerate. In the isomerase reaction, S2AL is rearranged via a Mg-dependent methyl migration to produce 3-hydroxy-3-methyl-2-ketobutyrate (HMKB). In the reductase reaction, this 2-ketoacid undergoes a metal-dependent reduction by NADPH to yield (R)-2,3-dihydroxy-isovalerate.
  Evidence for the pathway: by sequence model
Step 3 of 4: Dihydroxy-acid dehydratase 1, gene ilvD1 (BPP0429), UniProt Q7WC98, EC 4.2.1.9
  (2R)-2,3-dihydroxy-3-methylbutanoate => 3-methyl-2-oxobutanoate + H2O [RHEA:24809]
  (2R,3R)-2,3-dihydroxy-3-methylpentanoate => (S)-3-methyl-2-oxopentanoate + H2O [RHEA:27694]
  Cofactors: [2Fe-2S] cluster, Mg(2+)
  Function: Functions in the biosynthesis of branched-chain amino acids. Catalyzes the dehydration of (2R,3R)-2,3-dihydroxy-3-methylpentanoate (2,3-dihydroxy-3-methylvalerate) into 2-oxo-3-methylpentanoate (2-oxo-3-methylvalerate) and of (2R)-2,3-dihydroxy-3-methylbutanoate (2,3-dihydroxyisovalerate) into 2-oxo-3-methylbutanoate (2-oxoisovalerate), the penultimate precursor to L-isoleucine and L-valine, respectively.
  Evidence for the pathway: by sequence model
Step 3 of 4: Dihydroxy-acid dehydratase 2, gene ilvD2 (BPP3770), UniProt Q7W497, EC 4.2.1.9
  (2R)-2,3-dihydroxy-3-methylbutanoate => 3-methyl-2-oxobutanoate + H2O [RHEA:24809]
  (2R,3R)-2,3-dihydroxy-3-methylpentanoate => (S)-3-methyl-2-oxopentanoate + H2O [RHEA:27694]
  Cofactors: [2Fe-2S] cluster, Mg(2+)
  Function: Functions in the biosynthesis of branched-chain amino acids. Catalyzes the dehydration of (2R,3R)-2,3-dihydroxy-3-methylpentanoate (2,3-dihydroxy-3-methylvalerate) into 2-oxo-3-methylpentanoate (2-oxo-3-methylvalerate) and of (2R)-2,3-dihydroxy-3-methylbutanoate (2,3-dihydroxyisovalerate) into 2-oxo-3-methylbutanoate (2-oxoisovalerate), the penultimate precursor to L-isoleucine and L-valine, respectively.
  Evidence for the pathway: by sequence model

Pathway: L-valine biosynthesis (amino-acid biosynthesis) in Bordetella parapertussis (strain 12822 / ATCC BAA-587 / NCTC 13253).
